Canonical Notch signaling with points of intervention of current therapies
Therapeutic strategies of recurrent glioblastoma and its molecular pathways ‘Lock up the beast’. Shaimaa M El-khayat, et al. Ecancermedicalscience. 2021;15:1176. PMC7929780, F7

Canonical Notch signaling with points of intervention of current therapies. The interaction between Delta/Jagged-type ligands and Notch receptors leads to S2 cleavage on the extracellular site by “a disintegrin and metalloprotease” 10 (ADAM10) or ADAM17, which is followed by S3 cleavage by the γ-secretase–presenilin complex. The S3 cleavage gives rise to an intracellular Notch fragment (NICD) that translocates into the nucleus, where NICD binds to a protein complex containing recombination signal-binding protein Jκ (RBP-Jκ). This mediates the conversion of RBP-Jκ from a repressor to a transcriptional activator and is followed by the recruitment of the co-activator mastermind-like 1 (MAML1). These events lead to the de-repression of transcription of hairy/enhancer of split (Hes) and Hey. Several stages of the Notch signaling pathway are prone to pharmacological intervention and are labeled in the figure. Gamma-secretase inhibitors and blocking antibodies are already in clinical trials and decoys have been tested in animal models. Peptide inhibitors represent potential future treatment modalities. NECD, Notch extracellular domain; NTM, Notch transmembrane domain.

Automatic matches of the figure's words to Homo sapiens gene names (unchecked): ADAM10, ADAM17, HEY, NTM
